# GPHB5
Organism: Homo sapiens
Protein name: Glycoprotein hormone beta-5

Receptors in cell-cell communication lists:
TSHR (Thyrotropin receptor): listed by ConnectomeDB2025, LIANA consensus, NicheNet v2, connectomeDB2020; secreted ligand; PMID 16210345